Galactosylglycerol (cpd03197) in ModelSEED biochemistry

formula C9H18O8, charge 0, mass 254.0; SMILES OC[C@@H](O)CO[C@@H]1O[C@H](CO)[C@H](O)[C@H](O)[C@H]1O; InChIKey NHJUPBDCSOGIKX-NTXXKDEISA-N

Synonyms: (2R)-2,3-dihydroxypropyl beta-D-galactopyranoside; 2-(2,3-dihydroxypropoxy)-6-(hydroxymethyl)tetrahydropyran-3,4,5- triol; 3-O-beta-D-galactosyl-sn-glycerol; 3-beta-D-Galactosyl-sn-glycerol; 3-beta-D-galactosyl-sn-glycerol; WURCS=2.0/2,2,1/[h2h][a2112h-1b_1-5]/1-2/a1-b1

KEGG C05401; MetaCyc 3-B-D-GALACTOSYL-SN-GLYCEROL; ChEBI 15754; BiGG ggl

Formed in:
- 2 H2O + MGDG <=> 2 Carboxylic acid + Galactosylglycerol (rxn06387, EC 3.1.1.26)
- 2 H2O + D-Galactosyl-12-diacyl-glycerols <=> Galactosylglycerol + 2 Carboxylates (rxn19744, EC 3.1.1.26)
- 2 H2O + a 1,2-diacyl-3-O-(beta-D-galactosyl)-sn-glycerol <=> 2 Carboxylic acid + Galactosylglycerol (rxn48815)
- H2O + an acyl-3-O-(beta-D-galactosyl)-sn-glycerol <=> Carboxylic acid + H+ + Galactosylglycerol (rxn54217)
Consumed in:
- H2O + Galactosylglycerol <=> Glycerol + Galactose (rxn00819, EC 3.2.1.22)
- H2O + Galactosylglycerol <=> Glycerol + Galactose (rxn02581, EC 3.2.1.-)
- H2O + Galactosylglycerol <=> Glycerol + beta D-Galactose (rxn15142, EC 3.2.1.22)
- H2O + Galactosylglycerol <=> Glycerol + alpha-D-Galactose (rxn15143, EC 3.2.1.22)
- Galactosylglycerol + 2 Fatty acid <=> 2 H2O + MGDG (rxn15470, EC 3.1.1.26)